(Gal)3 (Glc)1 (GlcNAc)2 (LFuc)2 (Neu5Ac)1
KEGG glycan G12087

Properties:
* Mass: 1656.5
* Composition: (Gal)3 (Glc)1 (GlcNAc)2 (LFuc)2 (Neu5Ac)1

Classification:
* Glycan epitopes [br08111.html]

Cross-references:
* CCSD
* GlyTouCan: G03098CZ
* JCGGDB: JCGG-STR015831
